Protoporphyrin-IX biosynthesis in Ovis aries (Sheep)

Class: Porphyrin-containing compound metabolism

Sub-pathway: coproporphyrinogen-III from 5-aminolevulinate
Step 4 of 4: Uroporphyrinogen decarboxylase, gene UROD, UniProt Q8HY31, EC 4.1.1.37
  uroporphyrinogen III + 4 H(+) => coproporphyrinogen III + 4 CO2 [RHEA:19865]
  uroporphyrinogen I + 4 H(+) => coproporphyrinogen I + 4 CO2 [RHEA:31239]
  Location: Cytoplasm, cytosol
  Function: Catalyzes the sequential decarboxylation of the four acetate side chains of uroporphyrinogen to form coproporphyrinogen and participates in the fifth step in the heme biosynthetic pathway. Isomer I or isomer III of uroporphyrinogen may serve as substrate, but only coproporphyrinogen III can ultimately be converted to heme. In vitro also decarboxylates pentacarboxylate porphyrinogen I.
  Evidence for the pathway: by similarity
